# Craniorachischisis
Organism: Homo sapiens
Source: DisGeNet, disease

Members (29):
BHMT, CCL2, CECR2, CSF2, CYP1A2, DACT1, FOLR1, FOLR2, FUZ, GHRL, GLI3, GRHL3, IFNG, INS, MTHFD1, MTHFR, NAT2, NPY1R, PAX3, PRSS8, PYY, RRM1, SKI, SPINT2, TBXT, VANGL1, VANGL2, ZIC2, ZIC5